A compound

Properties
- Formula: C20H25NO4
- Exact mass: 343.1784
- Mol weight: 343.4168

Reactions
- (S)-Norlaudanine + S-Adenosyl-L-methionine <=> this compound + S-Adenosyl-L-homocysteine (R11740)
- this compound + 2 Oxygen <=> Papaverine + 2 Hydrogen peroxide (R11748, EC 1.3.3.8)

Pathways
- Isoquinoline alkaloid biosynthesis (map00950)
- Biosynthesis of secondary metabolites (map01110)

This compound is (S)-Tetrahydropapaverine.
KEGG compound C21631

Cross-references
- PubChem: 340650294
- PDB-CCD: S9T[PDBj]
